# hsa-miR-2115-3p

Organism: Homo sapiens
Source: miRTarBase
Content: experimentally tested microRNA to target interactions; genes are those of the organism named

Weak evidence from HITS-CLIP, PMID 19536157 (4):
HACD4 INSIG2 SMAD2 XRCC5

Weak evidence from HITS-CLIP, PMID 21572407 (1):
DCAF4L1

Weak evidence from HITS-CLIP, PMID 23313552 (3):
- PDE3A (phosphodiesterase 3A)
- PDS5A (PDS5 cohesin associated factor A)
- RUNX1 (RUNX family transcription factor 1)

Weak evidence from HITS-CLIP, PMID 23824327 (12):
AR MPLKIP TENM3 ZBTB38 C8orf33 TMEM233 DEFB118 HNRNPA2B1 ZNF621 RALGAPA1 ELN CHORDC1

Weak evidence from HITS-CLIP, PMID 28735896 (2):
- HSF2 (heat shock transcription factor 2)
- KCNK5 (potassium two pore domain channel subfamily K member 5)

Weak evidence from PAR-CLIP, PMID 20371350 (8):
AFF1 JKAMP SLPI DDIT4 SLC3A2 PCDH11X BACH1 ZBTB18

Weak evidence from PAR-CLIP, PMID 21572407 (13):
- BLMH (bleomycin hydrolase)
- FCF1 (FCF1 rRNA-processing protein)
- GATA6 (GATA binding protein 6)
- HSPA4L (heat shock protein family A (Hsp70) member 4 like)
- KLHL15 (kelch like family member 15)
- LIPA (lipase A, lysosomal acid type)
- MIX23 (mitochondrial matrix import factor 23)
- RAC1 (Rac family small GTPase 1)
- RAD23B (RAD23 nucleotide excision repair protein B)
- TMEM185B (transmembrane protein 185B)
- TSR1 (TSR1 ribosome maturation factor)
- ZBTB10 (zinc finger and BTB domain containing 10)
- ZNF460 (zinc finger protein 460)

Weak evidence from PAR-CLIP, PMID 22012620 (9):
TRUB1, WIPF2, MGARP, VXN, MTPAP, TRIM71, ZBTB5, SHCBP1, ADSS2

Weak evidence from PAR-CLIP, PMID 22100165 (2):
TCEAL3, TCEAL5

Weak evidence from PAR-CLIP, PMID 23446348 (7):
- MSANTD4 (Myb/SANT DNA binding domain containing 4 with coiled-coils)
- CCNE2 (cyclin E2)
- KYNU (kynureninase)
- RAB42 (RAB42, member RAS oncogene family)
- PPIL1 (peptidylprolyl isomerase like 1)
- KCNJ3 (potassium inwardly rectifying channel subfamily J member 3)
- YOD1 (YOD1 deubiquitinase)

Weak evidence from PAR-CLIP, PMID 23592263 (15):
- PTGFRN (prostaglandin F2 receptor inhibitor)
- PROSER2 (proline and serine rich 2)
- CENPN (centromere protein N)
- NUS1 (NUS1 dehydrodolichyl diphosphate synthase subunit)
- DDX39B (DExD-box helicase 39B)
- RAB14 (RAB14, member RAS oncogene family)
- HMGN2 (high mobility group nucleosomal binding domain 2)
- NPM1 (nucleophosmin 1)
- RHOB (ras homolog family member B)
- PDP2 (pyruvate dehydrogenase phosphatase catalytic subunit 2)
- MTCH1 (mitochondrial carrier 1)
- STX6 (syntaxin 6)
- C5orf22 (chromosome 5 open reading frame 22)
- TWIST1 (twist family bHLH transcription factor 1)
- HSP90AA1 (heat shock protein 90 alpha family class A member 1)

Weak evidence from PAR-CLIP, PMID 23708386 (1):
NDUFC2-KCTD14

Weak evidence from PAR-CLIP, PMID 24398324 (5):
- SRPRA (SRP receptor subunit alpha)
- POC1B-GALNT4 (POC1B-GALNT4 readthrough)
- NEURL1B (neuralized E3 ubiquitin protein ligase 1B)
- ZMAT3 (zinc finger matrin-type 3)
- GALNT4 (polypeptide N-acetylgalactosaminyltransferase 4)

Weak evidence from PAR-CLIP, PMID 26701625 (3):
EHD2, MLX, SATB2

Weak evidence from PAR-CLIP, PMID 27292025 (3):
PLA2G4A, ATP8B2, RDH11
